Pathway: L-threonine biosynthesis
Organism: Corynebacterium flavescens

Class: Amino-acid biosynthesis

Sub-pathway: L-threonine from L-aspartate
Step 1 of 5: Aspartokinase, gene lysC, UniProt P41398, EC 2.7.2.4
  L-aspartate + ATP = 4-phospho-L-aspartate + ADP [RHEA:23776]
  Regulation: Low feedback inhibition by lysine and threonine. The decreased sensitivity of C.flavum, as compared to C.glutamicum, is probably due to the Asp-345-Gly sequence difference.
Step 2 of 5: Aspartate-semialdehyde dehydrogenase, gene asd, UniProt P41400, EC 1.2.1.11
  L-aspartate 4-semialdehyde + phosphate + NADP(+) = 4-phospho-L-aspartate + NADPH + H(+) [RHEA:24284]
  Evidence for the pathway: by sequence model
